A KEGG ortholog group

## Pathways
  Nucleocytoplasmic transport (map03013)
  Chemical carcinogenesis - receptor activation (map05207)

## Functional classification
  KEGG Orthology (KO) > Brite Hierarchies > Protein families: genetic information processing > Ribosome biogenesis
  KEGG Orthology (KO) > Brite Hierarchies > Protein families: genetic information processing > Chromosome and associated proteins
  Ribosome biogenesis > Eukaryotic type > Pre-40S particles > Export and cytoplasmic maturation factors
  Ribosome biogenesis > Eukaryotic type > Pre-60S particles > Export and cytoplasmic maturation factors
  Chromosome and associated proteins > Eukaryotic type > Centrosome formation proteins > Spindle formation proteins

The ortholog described above: importin subunit beta-1
KEGG ortholog K14293
Symbol: KPNB1, IPO1

## Genes in model organisms
  Homo sapiens (human): KPNB1
  Mus musculus (house mouse): Kpnb1
  Drosophila melanogaster (fruit fly): Fs(2)Ket
  Caenorhabditis elegans (nematode): imb-1
  Saccharomyces cerevisiae (budding yeast): KAP95
  Arabidopsis thaliana (thale cress): AT3G08943, AT3G08947, AT5G53480
  Rattus norvegicus (rat): Kpnb1
  Danio rerio (zebrafish): kpnb1
  Schizosaccharomyces pombe (fission yeast): kap95
  Oryza sativa japonica (Japanese rice): 4332526, 4338508, 4352566

## Cross-references
  COG: COG5215
  GO: 0008139
  TC: 1.I.1

## References
  Jakel S et al. The importin beta/importin 7 heterodimer is a functional nuclear import receptor for histone H1. EMBO J 18:2411-23 (1999) doi:10.1093/emboj/18.9.2411
